One subsystem of iKS1317 (BioModels BIOMD0000001087), a genome-scale metabolic model of an unnamed organism: 26 reactions and 35 genes.
The model assigns no subsystems; reactions are grouped by the KEGG pathway of their KEGG reaction, so a group may be only a fragment of its pathway.

1. N-acetylmuramate 6-phosphate hydrolase, EC 4.2.1.126
   N-acetylmuramate 6-phosphate + H2O => N-Acetyl-D-glucosamine 6-phosphate + D-Lactate  (cytoplasm)
   Genes: murQ
   Rhea 26413; KEGG R08555; MetaNetX MNXR237

2. N-acetylglucosamine-6-phosphate deacetylase, EC 3.5.1.25
   N-Acetyl-D-glucosamine 6-phosphate + H2O => Acetate + D-Glucosamine 6-phosphate  (cytoplasm)
   Genes: SCD95A.17c
   Rhea 22939; KEGG R02059; MetaNetX MNXR82470

3. glucosamine-6-phosphate deaminase, EC 3.5.99.6
   D-Glucosamine 6-phosphate + H2O => D-Fructose 6-phosphate + Ammonium  (cytoplasm)
   Genes: nagB
   KEGG R00765; MetaNetX MNXR720

4. glutamine-fructose-6-phosphate transaminase, EC 2.6.1.16
   D-Fructose 6-phosphate + L-Glutamine => D-Glucosamine 6-phosphate + L-Glutamate  (cytoplasm)
   Genes: SCO2789 or SCO4740
   Rhea 13240; KEGG R00768; MetaNetX MNXR79233

5. phosphoglucosamine mutase, EC 5.4.2.10
   D-Glucosamine 1-phosphate <=> D-Glucosamine 6-phosphate  (cytoplasm)
   Genes: glmM
   Rhea 23427; KEGG R02060; MetaNetX MNXR68190

6. diacetylchitobiose hydrolase, EC 3.2.1.52
   N,N'-diacetylchitobiose + H2O => 2 N-Acetyl-D-glucosamine  (cytoplasm)
   Genes: SCO0534 or nagA or SCO2786 or SCE59.02c or SCO4860 or SCO5235 or SCO6032
   KEGG R00022

7. N-acetylglucosamine kinase, EC 2.7.1.59
   N-Acetyl-D-glucosamine + ATP => N-Acetyl-D-glucosamine 6-phosphate + ADP + H+  (cytoplasm)
   Genes: SCD95A.18c
   Rhea 17420; KEGG R01201; MetaNetX MNXR31549

8. hexokinase (D-mannose:ATP), EC 2.7.1.7
   ATP + D-Mannose => ADP + H+ + D-Mannose 6-phosphate  (cytoplasm)
   Rhea 11031; KEGG R01326; MetaNetX MNXR82491

9. phosphomannomutase, EC 5.4.2.8
   D-Mannose 1-phosphate <=> D-Mannose 6-phosphate  (cytoplasm)
   Genes: manB or SCK13.08c or SC1A8A.08c
   Rhea 11143; KEGG R01818; MetaNetX MNXR1602

10. glucosamine-1-phosphate N-acetyltransferase, EC 2.3.1.157
   Acetyl-CoA + D-Glucosamine 1-phosphate => N-Acetyl-D-glucosamine 1-phosphate + CoA + H+  (cytoplasm)
   Genes: glmU
   Rhea 13728; KEGG R05332; MetaNetX MNXR2417

11. UDP-N-acetylglucosamine diphosphorylase, EC 2.7.7.23
   N-Acetyl-D-glucosamine 1-phosphate + H+ + UTP => Diphosphate + UDP-N-acetyl-D-glucosamine  (cytoplasm)
   Genes: glmU
   Rhea 13512; KEGG R00416; MetaNetX MNXR70013

12. UDP-N-acetylglucosamine 2-epimerase, EC 5.1.3.14
   UDP-N-acetyl-D-glucosamine <=> UDP-N-acetyl-D-mannosamine  (cytoplasm)
   Rhea 17216; KEGG R00420; MetaNetX MNXR81383

13. UDP-N-acetyl-D-mannosamine oxidoreductase, EC 1.1.1.336
   H2O + 2 NAD+ + UDP-N-acetyl-D-mannosamine => 3 H+ + 2 NADH + UDP-N-acetyl-D-mannosaminouronate  (cytoplasm)
   Genes: SCD63.05c or SCK7.23
   Rhea 25783; KEGG R03317; MetaNetX MNXR47320

14. UDP-N-acetylglucosamine 1-carboxyvinyltransferase, EC 2.5.1.7
   Phosphoenolpyruvate + UDP-N-acetyl-D-glucosamine => Phosphate + UDP-N-acetyl-3-O-(1-carboxyvinyl)-D-glucosamine  (cytoplasm)
   Genes: SCO2949 or SCO5998
   Rhea 18684; KEGG R00660; MetaNetX MNXR47321

15. UDP-N-acetylenolpyruvoylglucosamine reductase, EC 1.3.1.98
   H+ + NADPH + UDP-N-acetyl-3-O-(1-carboxyvinyl)-D-glucosamine => NADP+ + UDP-N-acetylmuramate  (cytoplasm)
   Genes: murB
   Rhea 12251; KEGG R03192; MetaNetX MNXR209

16. mannose-1-phosphate guanylyltransferase, EC 2.7.7.13
   GTP + H+ + D-Mannose 1-phosphate => GDP-D-mannose + Diphosphate  (cytoplasm)
   Genes: SC1A8A.08c or SCE34.20c
   Rhea 15232; KEGG R00885; MetaNetX MNXR192

17. GDP-mannose 4,6-dehydratase, EC 4.2.1.47
   GDP-D-mannose => GDP-4-dehydro-6-deoxy-D-mannose + H2O  (cytoplasm)
   Genes: SCO3137
   Rhea 23823; KEGG R00888; MetaNetX MNXR3759

18. ATP:alpha-D-galactose 1-phosphotransferase, EC 2.7.1.6
   ATP + alpha-D-Galactose => ADP + alpha-D-Galactose 1-phosphate + H+  (cytoplasm)
   Genes: SCO3136
   Rhea 13556; KEGG R01092; MetaNetX MNXR69634

19. UDPglucose--hexose-1-phosphate uridylyltransferase, EC 2.7.7.12
   alpha-D-Galactose 1-phosphate + UDPglucose <=> D-Glucose 1-phosphate + UDPgalactose  (cytoplasm)
   Genes: SCO3138
   Rhea 13992; KEGG R00955; MetaNetX MNXR82517

20. UTP-glucose-1-phosphate uridylyltransferase (irreversible), EC 2.7.7.9
   D-Glucose 1-phosphate + H+ + UTP => Diphosphate + UDPglucose  (cytoplasm)
   Genes: gtaB
   Rhea 19892; KEGG R00289; MetaNetX MNXR68185

21. UDPglucose 4-epimerase, EC 5.1.3.2
   UDPglucose <=> UDPgalactose  (cytoplasm)
   Genes: SCO2988 or SCO3137 or SCE68.24c or SCH22A.17
   Rhea 22171; KEGG R00291; MetaNetX MNXR82516

22. UDPglucose 6-dehydrogenase, EC 1.1.1.22
   H2O + 2 NAD+ + UDPglucose => 3 H+ + 2 NADH + UDP-D-glucuronate  (cytoplasm)
   Genes: SCBAC19G2.07
   Rhea 23599; KEGG R00286; MetaNetX MNXR68201

23. glucose-1-phosphate adenylyltransferase, EC 2.7.7.27
   ATP + D-Glucose 1-phosphate + H+ => ADPglucose + Diphosphate  (cytoplasm)
   Genes: glgC
   Rhea 12123; KEGG R00948; MetaNetX MNXR79328

24. glucose-1-phosphate cytidylyltransferase, EC 2.7.7.33
   CTP + D-Glucose 1-phosphate + H+ => CDP-glucose + Diphosphate  (cytoplasm)
   Genes: SCF62.19
   KEGG R00956; MetaNetX MNXR26685

25. UTP--hexose-1-phosphate uridylyltransferase, EC 2.7.7.64
   alpha-D-Galactose 1-phosphate + H+ + UTP => Diphosphate + UDPgalactose  (cytoplasm)
   Genes: SCO3138
   Rhea 14212; KEGG R00502; MetaNetX MNXR26766

26. alpha-D-Glucose 6-phosphate ketol-isomerase, EC 5.3.1.9
   alpha-D-Glucose 6-phosphate <=> beta-D-Fructose 6-phosphate  (cytoplasm)
   Genes: pgi or pgi
   KEGG R02740; MetaNetX MNXR69666

Subsystem: Amino sugar and nucleotide sugar metabolism